Candidate Homo sapiens genes, from OCR of the figure and alias matching: WT1, DHH, AMH, KIT, AMHR2, HGF, IGF1, ARX, TGFBR3, SF1, GATA4, NR4A1, CRHR1, SI

Caption: Factors involved in the ontogeny of fetal Leydig cells. The differentiation and steroidogenesis of FLC are regulated by diverse factors derived from Sertoli cells, FLC progenitors, FLCs and other interstitial components. The DHH (Desert hedgehog) and PDGFα (Platelet-derived growth factor A) are proteins secreted by the fetal Sertoli cells that are necessary for FLC ontogeny by inducing the commitment of the FLC progenitors through their receptor PTCH1 (Patched1) and PDGFRα (Platelet-derived growth factor receptor A), respectively. PDGFα also induces the migration and proliferation of FLC progenitors. The KITL (KIT ligand)/KIT (KIT oncogene) signaling is likely to be involved in FLC precursor growth and FLC survival. The HGF (Hepatocyte growth factor), which is localized in the connective tissue of the interstitial compartment, promotes FLC terminal development and protect FLCs from apoptosis. The transcription factor ARX (Aristaless-related homeobox) is essential for the establishment of FLC progenitors. SF1 (Steroidogenic factor 1, also called NR5A1 or AD4BP), DAX1 (dosage-sensitive sex reversal, adrenal hypoplasia congenita, critical region on the X chromosome, gene 1, also known as NR0B1 or AHCH) and GATA4 (GATA binding protein 4) also promote the differentiation of FLCs, while TCF21 (transcription factor 21, also known as POD1) and NOTCH signal pathway maintain the FLC progenitor pool. Sertoli cell transcription factor WT1 (Wilms’ tumor 1) and mircoRNA miR-140-3p/5p repress FLC differentiation via activating NOTCH signal pathway, while COUP-TF2 (Chicken Ovalbumin Upstream Promoter-Transcription Factor 2, also known as NR2F2) likely promotes FLC differentiation by repressing NOTCH signal pathway. After the establishment of FLC population during fetal testis development, IGF1 (insulin-like growth factor 1), TGFβR3 (Transforming growth factor, beta receptor III, also called betaglycan), SF1, MEF2 (Myocyte enhancer factor 2), NR4A1 (nuclear receptor subfamily 4, group A, member 1, also known as Nur77, NGFI-B, and TR3) and CRHR1 (Corticotropin-releasing hormone receptor 1) regulate the function of FLC, while Sertoli cell factor AMH (anti-Müllerian hormone) is a negative regulator of FLC function. Gray color indicates the regulations are inferred from ALCs. Abbreviations used: FLC, fetal Leydig cell; BM, basal membrane; DHH, Desert hedgehog; PTCH1, Patched1; PDGFα, Platelet-derived growth factor A; PDGFRα, Platelet-derived growth factor receptor A; KITL, KIT ligand; KIT, KIT oncogene; HGF, Hepatocyte growth factor; MET, met proto-oncogene; ARX, Aristaless-related homeobox; SF1, Steroidogenic factor 1; DAX1, dosage-sensitive sex reversal, adrenal hypoplasia congenita, critical region on the X chromosome, gene 1; GATA4, GATA binding protein 4; TCF21, transcription factor 21; WT1, Wilms’ tumor 1; COUP-TF2, Chicken Ovalbumin Upstream Promoter-Transcription Factor 2; IGF1, insulin-like growth factor 1; TGFβR3, Transforming growth factor, beta receptor III; MEF2, Myocyte enhancer factor 2; NR4A1, nuclear receptor subfamily 4, group A, member 1; CRHR1, Corticotropin-releasing hormone receptor 1; AMH, anti-Müllerian hormone; AMHR2, anti-Mullerian hormone type 2 receptor; miR-140-3p/5p, mircoRNA miR-140-3p/5p.
Paper: Development, function and fate of fetal Leydig cells. Qing Wen, et al. Semin Cell Dev Biol. ;59:89-98. PMC5016207, F2
Pathway figure: Factors involved in the ontogeny of fetal Leydig cells
